Automatic matches of the figure's words to Homo sapiens gene names (unchecked): SRD5A1, CYP11A1, AKR1C2, HSD3B1, CYP17A1, HSD3B2, HSD17B3, AN, SRD5A2

Caption: Steroid hormone conversion is shown by wide green arrows, with the converting enzymes written within the arrow. Red arrows show potential transport between organs in the fetal circulation. The blue double-headed arrow indicates that exchange is also taking place between the placenta and the maternal circulation. Most circulating progesterone in the fetal circulation is likely to come from the placenta, and this will be reduced to 5αDHP by SRD5A1 in the placenta, fetal liver, and fetal testis, with the fetal liver likely to be the major site. Allopregnanolone (AlloP5) production by AKR1C2 is also most likely to occur in the placenta and fetal liver because the substrate is present in those tissues, and they express the highest total levels of enzyme transcript. Some conversion may also occur in the testis. Significant levels of androsterone are only detectable in the placenta and adrenal, and thus they are a likely source of the circulating steroid, although, given sex differences, other tissues are probably involved. The adrenal lacks other intermediates in the backdoor pathway, and thus AlloP5 must come from other tissues. The placenta lacks CYP17A1, so androsterone production is likely to depend on adrenal DHEA as substrate. Testosterone from the fetal testes also acts as an essential substrate for DHT synthesis at the external genitalia. AlloP5, allopregnanolone; An, androsterone; DHEA, dehydroepiandrosterone; DHT, 5α-dihydrotestosterone; P4, progesterone; P5, pregnenolone; T, testosterone; 5αDHP, 5α-dihydroprogesterone.
Paper: Alternative (backdoor) androgen production and masculinization in the human fetus. Peter J. O’Shaughnessy, et al. PLoS Biol. 2019 Feb;17(2):e3000002. PMC6375548, F6
Pathway figure: Alternative (backdoor) androgen production and masculinization in the human fetus
